Alpha-ribazole biosynthesis in Ruegeria pomeroyi (strain ATCC 700808 / DSM 15171 / DSS-3) (Silicibacter pomeroyi)

Class: Nucleoside biosynthesis

Sub-pathway: alpha-ribazole from 5,6-dimethylbenzimidazole
Step 1 of 2: Nicotinate-nucleotide--dimethylbenzimidazole phosphoribosyltransferase, gene cobT (SPO1423), UniProt Q5LTJ1, EC 2.4.2.21
  5,6-dimethylbenzimidazole + nicotinate beta-D-ribonucleotide = alpha-ribazole 5'-phosphate + nicotinate + H(+) [RHEA:11196]
  Evidence for the pathway: by sequence model
